MNXR100678: L-Homoserine exchange

Reaction: L-homoserine [side 1] = L-homoserine [side 2]
Mass and charge balanced. Transport between compartments.
Compounds:
- L-homoserine (MNXM353; chebi:57476), C4H9NO3, charge 0, SMILES [NH3+][C@@H](CCO)C(=O)[O-]
EC numbers: 2.A.1.44.1

The same reaction in each source database:
- BiGG EX_hom__L_e (L-Homoserine exchange): L-Homoserine [model boundary] = L-Homoserine [extracellular]
- BiGG HOMtex (L-homoserine transport via diffusion (extracellular to periplasm)): L-Homoserine [periplasm] = L-Homoserine [extracellular]
- BiGG r2535 (Major Facilitator(MFS)): L-Homoserine [cytosol] = L-Homoserine [extracellular]
- BiGG r2535m (Transport of L-Homoserine, Mitochondrial): L-Homoserine [cytosol] = L-Homoserine [mitochondrion]
- ModelSEED rxn08723 (L-homoserine transport via diffusion (extracellular to periplasm); HOMtex; L-homoserine transport via diffusion): L-Homoserine [inside] = L-Homoserine [outside]
- ModelSEED rxn34155 (JM_Cre_709; L-homoserine transport via diffusion): L-Homoserine [inside] = L-Homoserine [outside]
- VMH r2535: L-homoserine [extracellular] => L-homoserine [cytosol]
- VMH r2535m: L-homoserine [mitochondrion] => L-homoserine [cytosol]
